A human disease entry

Genes:
(KRB) GALC (galactosylceramidase)
(KRBSAPA) PSAP (prosaposin)

Pathways:
Sphingolipid metabolism (hsa00600)
Lysosome (hsa04142)

Networks:
Sphingolipid degradation (nt06014)
Lysosome (nt06551)

The disease described above: Krabbe disease
KEGG disease H00135
Also called: Globoid cell leukodystrophy
Category: Inherited metabolic disorder, Lysosomal disease

Krabbe disease (KRB), also known as globoid cell leukodystrophy is an autosomal recessive disorder involving the white matter of the peripheral and central nervous systems. Mutations in the gene for the lysosomal enzyme galactosylceramidase (GALC) result in low enzymatic activity and decreased ability to degrade galactolipids found almost exclusively in myelin.

Parent group:
Sphingolipidosis
Lysosomal storage disease

Subgroups:
Atypical Krabbe disease due to saposin A deficiency (KRBSAPA)

Classification:
Human diseases in ICD-11 classification > 08 Diseases of the nervous system > Multiple sclerosis or other white matter disorders > 8A44  Leukodystrophies
Pathway-based classification of diseases > Lipid/glycolipid metabolism > nt06014  Sphingolipid degradation
Pathway-based classification of diseases > Cellular processes > nt06551  Lysosome

Cross-references:
ICD-11: 8A44.4
MeSH: D007965 C567097
OMIM: 245200 611722

References:
Heese BA. Current strategies in the management of lysosomal storage diseases. Semin Pediatr Neurol 15:119-26 (2008) doi:10.1016/j.spen.2008.05.005
Kolter T and Sandhoff K. Sphingolipid metabolism diseases. Biochim Biophys Acta 1758:2057-79 (2006) doi:10.1016/j.bbamem.2006.05.027
Wenger DA et al. Krabbe disease: genetic aspects and progress toward therapy. Mol Genet Metab 70:1-9 (2000) doi:10.1006/mgme.2000.2990
Sakai N et al. Krabbe disease: isolation and characterization of a full-length cDNA for human galactocerebrosidase. Biochem Biophys Res Commun 198:485-91 (1994) PMID:8297359 [GALC]
Spiegel R et al. A mutation in the saposin A coding region of the prosaposin gene in an infant presenting as Krabbe disease: first report of saposin A deficiency in humans. Mol Genet Metab 84:160-6 (2005) PMID:15773042 [PSAP]
